Intracellular roles of DJ-1
Interaction Between α-Synuclein and DJ-1 in Parkinson’s Disease. Pouya Sobhifar, et al. Brain Sci. 2025 Sep;15(9). PMC12467892, F3

Intracellular roles of DJ-1. (1) Under oxidative stress, DJ-1 is translocated into the mitochondria to stabilize complex I activity to prevent ROS production. (2) DJ-1 can also reduce ROS production by indirectly upregulating SOD1 and Nrf2 genes via the ERK1/2-Elk1 pathway. (3) DJ-1 protects neurons against toxicity induced by glycated α-syn by acting either as a deglycase or glyoxalase or both. (4) DJ-1 promotes the activity of the enzyme SAHH, leading to detoxifying lipid peroxides and inhibiting ferroptosis. (5) DJ-1 modulates neuronal dopamine homeostasis. It facilitates dopamine reuptake by increasing the expression of VMAT2 and localization of DAT on the terminal ends, thereby inhibiting dopamine-induced toxicity. (6) α-syn monomers are efficiently degraded in the presence of DJ-1 by CMA, preventing α-syn aggregation and toxicity (created in Biorender.com) [27]
